Candidate Homo sapiens genes, from OCR of the figure and alias matching: SKP2, PCNA, CDK2, CA14, ORC3, TNF, AN, EDA, TRO

Paper: PMC6989995
Pathway figure: Toll-like receptor 4 (TLR4)-KO aggravates dextran sulfate sodium (DSS)-induced intestinal damage by attenuating cell cycle and cytokine-cytokine receptor interaction
